Pathway figure: Proposed biosynthetic pathway of coprinoferrin
Paper: Genomics-directed activation of cryptic natural product pathways deciphers codes for biosynthesis and molecular function. Yuta Tsunematsu. J Nat Med. 2021;75(2):261-274. PMC7902601, F10

Caption: The proposed biosynthetic pathway of coprinoferrin
